Starch and sucrose metabolism in Gloeocapsopsis dulcis
Subsystem of Moore2023 - Gloeocapsopsis dulcis model  (BioModels MODEL2303050001), a genome-scale metabolic model of Gloeocapsopsis dulcis. It holds 16 reactions.
The model assigns no subsystems; reactions are grouped by the KEGG pathway of their KEGG reaction, so a group may be only a fragment of its pathway.

1. cellobiose glucohydrolase (rxn00222_c0), EC 3.2.1.21, 3.2.1.74
   H2O + CELB -> 2 D-Glucose  (cytosol)

2. Amylomaltase (maltotetraose) (rxn08127_c0), EC 4.2.1.131, 2.4.1.25, 3.2.1.20, 2.4.1.8
   Maltose + Maltotetraose <-> D-Glucose + Maltopentaose  (cytosol)

3. Maltose:phosphate 1-beta-D-glucosyltransferase (rxn01132_c0), EC 2.4.1.8
   Phosphate + Maltose <-> D-Glucose + beta-D-Glucose 1-phosphate  (cytosol)

4. alpha,alpha-Trehalose:orthophosphate beta-D-glucosyltransferase (rxn01966_c0), EC 2.4.1.64
   Phosphate + TRHL <-> D-Glucose + beta-D-Glucose 1-phosphate  (cytosol)

5. Amylomaltase (maltotriose) (rxn08126_c0), EC 4.2.1.131, 2.4.1.25, 3.2.1.20, 2.4.1.8
   Maltose + Amylotriose <-> D-Glucose + Maltotetraose  (cytosol)

6. Amylomaltase (maltopentaose) (rxn08128_c0), EC 4.2.1.131, 2.4.1.25, 3.2.1.20, 2.4.1.8
   Maltose + Maltopentaose <-> D-Glucose + Maltohexaose  (cytosol)

7. Maltodextrin glucosidase (maltotriose) (rxn05746_c0), EC 3.2.1.20, 2.4.1.8
   Maltose + D-Glucose -> Amylotriose + H2O  (cytosol)

8. beta-D-Glucose 1-phosphate 1,6-phosphomutase (rxn01967_c0), EC 5.4.2.6
   beta-D-Glucose 1-phosphate <-> beta-D-Glucose 6-phosphate  (cytosol)

9. Maltose alpha-D-glucosylmutase (rxn01134_c0), EC 5.4.99.16
   Maltose <-> TRHL  (cytosol)

10. alpha,alpha-Trehalose glucohydrolase (rxn00007_c0), EC 3.2.1.28
   H2O + TRHL -> 2 D-Glucose  (cytosol)

11. UTP:alpha-D-glucose-1-phosphate uridylyltransferase (rxn00213_c0), EC 2.7.7.9
   UTP + Glucose-1-phosphate -> PPi + UDP-glucose  (cytosol)

12. UDP-glucose:NAD+ 6-oxidoreductase (rxn00211_c0), EC 1.1.1.22
   H2O + 2 NAD + UDP-glucose <-> 2 NADH + 3 H+ + UDPglucuronate  (cytosol)

13. ATP:alpha-D-glucose-1-phosphate adenylyltransferase (rxn00695_c0), EC 2.7.7.27
   ATP + Glucose-1-phosphate -> PPi + ADPglucose  (cytosol)

14. CTP:alpha-D-glucose-1-phosphate cytidylyltransferase (rxn00702_c0), EC 2.7.7.33
   CTP + Glucose-1-phosphate -> PPi + CDP-glucose  (cytosol)

15. maltose glucohydrolase (rxn00022_c0), EC 3.2.1.20
   H2O + Maltose -> 2 D-Glucose  (cytosol)

16. sucrose:phosphate alpha-D-glucosyltransferase (rxn00577_c0), EC 2.4.1.7
   D-Fructose + Glucose-1-phosphate -> Phosphate + Sucrose  (cytosol)